Automatic matches of the figure's words to Homo sapiens gene names (unchecked): CDK6, CDK4, CCND1, CDK1, CDK2

Caption: This figure shows some of the pathways through which stress induces cell cycle arrest after acute injury in the kidney. Telomere shortening and mitochondrial dysfunction cause DNA damage, and the activation of the p53/p21 pathway inhibits CDK2 and CDK1, leading to cell cycle arrest in the G0/G1 or G2/M phase. Other epigenetic stress activates the p16 pathway and inhibits CDK4/6, thereby blocking the cell cycle at the G0/G1 phase. After mild and moderate injuries, the cell cycle is temporarily arrested, and proliferation resumes without fibrosis. Severe and continuous injuries cause long-term cell cycle arrest through the induction of CKD by the JNK, Hippo/YAP/TAZ, and other pathways
Paper: Cellular senescence and acute kidney injury. Xiaoxi Lin, et al. Pediatr Nephrol. 2022;37(12):3009-3018. PMC9587090, F2
Pathway figure: Cellular senescence and acute kidney injury
